Curated chemical-gene interactions, Comparative Toxicogenomics Database (part 17 of 18)
Organism: Rattus norvegicus

- Limonene inhibits the reaction [the compound affects glutathione metabolic process], in Liver (PMID 29251412)
- Limonene inhibits the reaction [[the compound affects glutathione metabolic process] which results in decreased abundance of Glutathione], in Liver (PMID 29251412)
- Lipids promotes the reaction [sesamol inhibits the reaction [the compound affects glutathione metabolic process]], in Liver (PMID 25410024)
- Lipids promotes the reaction [sesamol inhibits the reaction [[the compound affects glutathione metabolic process] which results in decreased abundance of Glutathione]], in Liver (PMID 25410024)
- Melatonin inhibits the reaction [[the compound affects glutathione metabolic process] which results in decreased abundance of Glutathione], in Liver (PMID 23374533)
- Oils, Volatile inhibits the reaction [the compound results in increased glutathione metabolic process], in Liver (PMID 30578595)
- Oils, Volatile inhibits the reaction [[the compound results in increased glutathione metabolic process] which results in decreased abundance of Glutathione], in Liver (PMID 30578595)
- Plant Extracts inhibits the reaction [the compound results in increased glutathione metabolic process], in Liver (PMID 29129047)
- Plant Extracts inhibits the reaction [[the compound results in increased glutathione metabolic process] which results in decreased abundance of Glutathione], in Liver (PMID 29129047)
- puerarin inhibits the reaction [the compound results in decreased glutathione metabolic process], in Kidney (PMID 24975872)
- puerarin inhibits the reaction [[the compound results in decreased glutathione metabolic process] which results in decreased abundance of Glutathione], in Kidney (PMID 24975872)
- sesamol inhibits the reaction [the compound affects glutathione metabolic process], in Liver (PMID 25410024)
- sesamol inhibits the reaction [[the compound affects glutathione metabolic process] which results in decreased abundance of Glutathione], in Liver (PMID 25410024)
- Silymarin inhibits the reaction [the compound affects glutathione metabolic process], in Liver (PMID 25410024)
- Silymarin inhibits the reaction [[the compound affects glutathione metabolic process] which results in decreased abundance of Glutathione], in Liver (PMID 25410024)
- Silymarin inhibits the reaction [the compound results in increased glutathione metabolic process], in Liver (PMID 29129047)
- Silymarin inhibits the reaction [[the compound results in increased glutathione metabolic process] which results in decreased abundance of Glutathione], in Liver (PMID 29129047)
- almond oil inhibits the reaction [the compound results in decreased glutathione peroxidase activity], in Liver (PMID 27623180)
- Anthocyanins inhibits the reaction [the compound results in decreased glutathione peroxidase activity], in Kidney (PMID 30825423)
- [the compound co-treated with Diethylnitrosamine] results in decreased glutathione peroxidase activity, in Liver (PMID 28935427)
- the compound results in decreased glutathione peroxidase activity, in Liver (PMID 27623180, 31150632)
- the compound results in decreased glutathione peroxidase activity, in Kidney (PMID 25899501, 30825423)
- crocin inhibits the reaction [the compound results in decreased glutathione peroxidase activity], in Kidney (PMID 25899501)
- [Diethylnitrosamine co-treated with the compound] results in decreased glutathione peroxidase activity, in Liver (PMID 29923357)
- Hesperidin inhibits the reaction [[the compound co-treated with Diethylnitrosamine] results in decreased glutathione peroxidase activity], in Liver (PMID 28935427)
- Plant Extracts inhibits the reaction [[Diethylnitrosamine co-treated with the compound] results in decreased glutathione peroxidase activity], in Liver (PMID 29923357)
- schizandrin B inhibits the reaction [the compound results in decreased glutathione peroxidase activity], in Liver (PMID 31150632)
- Silymarin inhibits the reaction [[Diethylnitrosamine co-treated with the compound] results in decreased glutathione peroxidase activity], in Liver (PMID 29923357)
- thymoquinone inhibits the reaction [[Diethylnitrosamine co-treated with the compound] results in decreased glutathione peroxidase activity], in Liver (PMID 29923357)
- Anthocyanins inhibits the reaction [the compound results in decreased glutathione transferase activity], in Kidney (PMID 30825423)
- [the compound co-treated with Diethylnitrosamine] results in decreased glutathione transferase activity, in Liver (PMID 28935427)
- the compound results in decreased glutathione transferase activity, in Kidney (PMID 25899501, 30825423)
- the compound results in decreased glutathione transferase activity, in Liver (PMID 24293383)
- the compound results in increased glutathione transferase activity, in Liver (PMID 27758841)
- crocin inhibits the reaction [the compound results in decreased glutathione transferase activity], in Kidney (PMID 25899501)
- diallyl disulfide inhibits the reaction [the compound results in decreased glutathione transferase activity], in Liver (PMID 24293383)
- [Diethylnitrosamine co-treated with the compound] results in decreased glutathione transferase activity, in Liver (PMID 29923357)
- Hesperidin inhibits the reaction [[the compound co-treated with Diethylnitrosamine] results in decreased glutathione transferase activity], in Liver (PMID 28935427)
- NG-Nitroarginine Methyl Ester promotes the reaction [the compound results in increased glutathione transferase activity], in Liver (PMID 27758841)
- Nitroglycerin inhibits the reaction [the compound results in increased glutathione transferase activity], in Liver (PMID 27758841)
- Plant Extracts inhibits the reaction [[Diethylnitrosamine co-treated with the compound] results in decreased glutathione transferase activity], in Liver (PMID 29923357)
- Silymarin inhibits the reaction [[Diethylnitrosamine co-treated with the compound] results in decreased glutathione transferase activity], in Liver (PMID 29923357)
- thymoquinone inhibits the reaction [[Diethylnitrosamine co-treated with the compound] results in decreased glutathione transferase activity], in Liver (PMID 29923357)
- [the compound co-treated with Ethanol] results in increased glycosaminoglycan metabolic process, in Liver (PMID 30543783)
- [[the compound co-treated with Ethanol] results in increased glycosaminoglycan metabolic process] which results in increased secretion of Hyaluronic Acid, in Serum (PMID 30543783)
- methyl ferulate inhibits the reaction [[the compound co-treated with Ethanol] results in increased glycosaminoglycan metabolic process], in Liver (PMID 30543783)
- methyl ferulate inhibits the reaction [[[the compound co-treated with Ethanol] results in increased glycosaminoglycan metabolic process] which results in increased secretion of Hyaluronic Acid], in Serum (PMID 30543783)
- almond oil inhibits the reaction [the compound results in decreased high-density lipoprotein particle assembly], in Serum (PMID 27623180)
- the compound results in decreased high-density lipoprotein particle assembly, in Serum (PMID 27623180)
- Anthocyanins inhibits the reaction [the compound results in increased hydrogen peroxide biosynthetic process], in Kidney (PMID 30825423)
- the compound affects hydrogen peroxide biosynthetic process, in Blood (PMID 23374533)
- [the compound affects hydrogen peroxide biosynthetic process] which results in increased abundance of Hydrogen Peroxide, in Blood (PMID 23374533)
- the compound results in increased hydrogen peroxide biosynthetic process, in Liver (PMID 25478064)
- the compound results in increased hydrogen peroxide biosynthetic process, in Kidney (PMID 30825423)
- [Melatonin co-treated with Folic Acid] inhibits the reaction [[the compound affects hydrogen peroxide biosynthetic process] which results in increased abundance of Hydrogen Peroxide], in Blood (PMID 23374533)
- Rutin inhibits the reaction [the compound results in increased hydrogen peroxide biosynthetic process], in Liver (PMID 25478064)
- the compound affects inflammatory response, in Liver (PMID 22363424)
- the compound affects inflammatory response, in Hippocampus (PMID 22354081)
- the compound results in increased inflammatory response, in Liver (PMID 31918260, 32380060)
- Glycyrrhizic Acid inhibits the reaction [the compound results in increased inflammatory response], in Liver (PMID 31918260)
- Silybin inhibits the reaction [the compound results in increased inflammatory response], in Liver (PMID 31918260)
- the compound results in increased lactate dehydrogenase activity, in Serum (PMID 27758841)
- Nitroglycerin inhibits the reaction [the compound results in increased lactate dehydrogenase activity], in Serum (PMID 27758841)
- the compound results in increased L-alanine catabolic process, by transamination, in Serum (PMID 23500774)
- puerarin inhibits the reaction [the compound results in increased L-alanine catabolic process, by transamination], in Serum (PMID 23500774)
- the compound results in decreased L-ascorbic acid biosynthetic process, in Kidney (PMID 18989868)
- [diphenyldiselenide co-treated with diphenyldiselenide] promotes the reaction [the compound results in decreased L-ascorbic acid biosynthetic process], in Kidney (PMID 18989868)
- 1,2,4-triazole analog inhibits the reaction [[Diethylnitrosamine co-treated with the compound] results in increased L-aspartate:2-oxoglutarate aminotransferase activity], in Serum (PMID 28693887)
- almond oil inhibits the reaction [the compound results in increased L-aspartate:2-oxoglutarate aminotransferase activity], in Liver (PMID 27623180)
- the compound results in increased L-aspartate:2-oxoglutarate aminotransferase activity, in Liver (PMID 27623180)
- the compound results in increased L-aspartate:2-oxoglutarate aminotransferase activity, in Serum (PMID 26882442, 31150632, 31168027)
- the compound results in increased L-aspartate:2-oxoglutarate aminotransferase activity, in Plasma (PMID 18989868)
- crocin inhibits the reaction [the compound results in increased L-aspartate:2-oxoglutarate aminotransferase activity], in Serum (PMID 32633567)
- [Diethylnitrosamine co-treated with the compound] results in increased L-aspartate:2-oxoglutarate aminotransferase activity, in Serum (PMID 28693887, 29923357)
- diphenyldiselenide inhibits the reaction [the compound results in increased L-aspartate:2-oxoglutarate aminotransferase activity], in Plasma (PMID 18989868)
- diphenyldiselenide inhibits the reaction [diphenyldiselenide inhibits the reaction [the compound results in increased L-aspartate:2-oxoglutarate aminotransferase activity]], in Plasma (PMID 18989868)
- Ketoconazole inhibits the reaction [the compound results in increased L-aspartate:2-oxoglutarate aminotransferase activity], in Serum (PMID 31168027)
- Melatonin inhibits the reaction [the compound results in increased L-aspartate:2-oxoglutarate aminotransferase activity], in Serum (PMID 26882442)
- Plant Extracts inhibits the reaction [[Diethylnitrosamine co-treated with the compound] results in decreased L-aspartate:2-oxoglutarate aminotransferase activity], in Serum (PMID 29923357)
- schizandrin B inhibits the reaction [the compound results in increased L-aspartate:2-oxoglutarate aminotransferase activity], in Serum (PMID 31150632)
- Silymarin inhibits the reaction [[Diethylnitrosamine co-treated with the compound] results in decreased L-aspartate:2-oxoglutarate aminotransferase activity], in Serum (PMID 29923357)
- thymoquinone inhibits the reaction [[Diethylnitrosamine co-treated with the compound] results in decreased L-aspartate:2-oxoglutarate aminotransferase activity], in Serum (PMID 29923357)
- boldine inhibits the reaction [the compound results in increased leukocyte migration involved in inflammatory response], in Hepatocytes (PMID 38500399)
- the compound results in increased leukocyte migration involved in inflammatory response, in Liver (PMID 18989868, 26929000, 31150632)
- the compound results in increased leukocyte migration involved in inflammatory response, in Hepatocytes (PMID 38500399)
- crocin inhibits the reaction [the compound results in increased leukocyte migration involved in inflammatory response], in Liver (PMID 32633567)
- [diphenyldiselenide co-treated with diphenyldiselenide] promotes the reaction [the compound results in increased leukocyte migration involved in inflammatory response], in Liver (PMID 18989868)
- [Methionine co-treated with Betaine co-treated with Choline co-treated with Folic Acid] inhibits the reaction [the compound results in increased leukocyte migration involved in inflammatory response], in Liver (PMID 39736447)
- schizandrin B inhibits the reaction [the compound results in increased leukocyte migration involved in inflammatory response], in Liver (PMID 31150632)
- Silymarin inhibits the reaction [the compound results in increased leukocyte migration involved in inflammatory response], in Hepatocytes (PMID 38500399)
- Telmisartan inhibits the reaction [the compound results in increased leukocyte migration involved in inflammatory response], in Liver (PMID 26929000)
- 1,2,4-triazole analog inhibits the reaction [[Diethylnitrosamine co-treated with the compound] results in increased lipid catabolic process], in Liver (PMID 28693887)
- allyl isothiocyanate inhibits the reaction [the compound results in increased lipid catabolic process], in Liver (PMID 27241356)
- Anthocyanins inhibits the reaction [the compound results in increased lipid catabolic process], in Kidney (PMID 30825423)
- Ascorbic Acid inhibits the reaction [the compound results in increased lipid catabolic process], in Liver (PMID 30676168)
- Ascorbic Acid inhibits the reaction [the compound results in increased lipid catabolic process], in Kidney (PMID 30676168)
- the compound affects lipid catabolic process, in Liver (PMID 23374533, 29233029, 32380060)
- [the compound affects lipid catabolic process] which results in increased abundance of Lipid Peroxides, in Liver (PMID 29233029)
- [the compound affects lipid catabolic process] which results in increased abundance of Malondialdehyde, in Liver (PMID 23374533, 32380060)
- [the compound co-treated with Diethylnitrosamine] results in increased lipid catabolic process, in Liver (PMID 28935427)
- the compound results in increased lipid catabolic process, in Liver (PMID 18989868, 24293383, 25303780)
- the compound results in increased lipid catabolic process, in Kidney (PMID 18989868, 30676168, 30825423)
- diallyl disulfide inhibits the reaction [the compound results in increased lipid catabolic process], in Liver (PMID 24293383)
- [Diethylnitrosamine co-treated with the compound] results in increased lipid catabolic process, in Liver (PMID 28693887, 29923357)
- [diphenyldiselenide co-treated with diphenyldiselenide] promotes the reaction [the compound results in increased lipid catabolic process], in Liver (PMID 18989868)
- [diphenyldiselenide co-treated with diphenyldiselenide] promotes the reaction [the compound results in increased lipid catabolic process], in Kidney (PMID 18989868)
- [Folic Acid co-treated with Melatonin] inhibits the reaction [[the compound affects lipid catabolic process] which results in increased abundance of Malondialdehyde], in Liver (PMID 23374533)
- Hesperidin inhibits the reaction [[the compound co-treated with Diethylnitrosamine] results in increased lipid catabolic process], in Liver (PMID 28935427)
- Melatonin inhibits the reaction [the compound results in increased lipid catabolic process], in Liver (PMID 26882442)
- Olive Oil analog inhibits the reaction [the compound results in increased lipid catabolic process], in Liver (PMID 25303780)
- Plant Extracts inhibits the reaction [[Diethylnitrosamine co-treated with the compound] results in increased lipid catabolic process], in Liver (PMID 29923357)
- Quercetin inhibits the reaction [the compound results in increased lipid catabolic process], in Liver (PMID 28347707)
- Rutin inhibits the reaction [the compound results in increased lipid catabolic process], in Liver (PMID 25478064)
- schizandrin B inhibits the reaction [the compound results in increased lipid catabolic process], in Liver (PMID 31150632)
- Silymarin inhibits the reaction [[Diethylnitrosamine co-treated with the compound] results in increased lipid catabolic process], in Liver (PMID 29923357)
- Telmisartan inhibits the reaction [the compound results in increased lipid catabolic process], in Liver (PMID 26929000)
- Thioctic Acid inhibits the reaction [[the compound affects lipid catabolic process] which results in increased abundance of Lipid Peroxides], in Liver (PMID 29233029)
- thymoquinone inhibits the reaction [[Diethylnitrosamine co-treated with the compound] results in increased lipid catabolic process], in Liver (PMID 29923357)
- boldine inhibits the reaction [the compound results in increased lipid droplet formation], in Hepatocytes (PMID 38500399)
- the compound results in increased lipid droplet formation, in Hepatocytes, Cytoplasm (PMID 32380060)
- the compound results in increased lipid droplet formation, in Hepatocytes (PMID 38500399)
- the compound results in increased lipid droplet formation, in Liver (PMID 31918260, 39736447)
- Glycyrrhizic Acid inhibits the reaction [the compound results in increased lipid droplet formation], in Liver (PMID 31918260)
- [Methionine co-treated with Betaine co-treated with Choline co-treated with Folic Acid] inhibits the reaction [the compound results in increased lipid droplet formation], in Liver (PMID 39736447)
- Silybin inhibits the reaction [the compound results in increased lipid droplet formation], in Liver (PMID 31918260)
- Silymarin inhibits the reaction [the compound results in increased lipid droplet formation], in Hepatocytes (PMID 38500399)
- alogliptin inhibits the reaction [[[Diethylnitrosamine co-treated with the compound] results in increased lipid oxidation] which results in increased abundance of Malondialdehyde], in Liver (PMID 33840231)
- alogliptin promotes the reaction [taxifolin inhibits the reaction [[[Diethylnitrosamine co-treated with the compound] results in increased lipid oxidation] which results in increased abundance of Malondialdehyde]], in Liver (PMID 33840231)
- Anthocyanins inhibits the reaction [the compound results in increased lipid oxidation], in Kidney (PMID 30825423)
- Aspirin inhibits the reaction [the compound results in increased lipid oxidation], in Liver (PMID 21360558)
- Aspirin inhibits the reaction [[the compound results in increased lipid oxidation] which results in increased abundance of Malondialdehyde], in Liver (PMID 21360558)
- the compound affects lipid oxidation, in Hippocampus (PMID 22354081)
- the compound affects lipid oxidation, in Testis (PMID 35236242)
- [the compound affects lipid oxidation] which results in increased abundance of Malondialdehyde, in Testis (PMID 35236242)
- the compound results in increased lipid oxidation, in Liver (PMID 21360558, 25410024, 25450236)
- the compound results in increased lipid oxidation, in Kidney (PMID 24975872, 30825423)
- [the compound results in increased lipid oxidation] which results in increased abundance of Malondialdehyde, in Liver (PMID 21360558, 25410024, 25852135)
- [the compound results in increased lipid oxidation] which results in increased abundance of Thiobarbituric Acid Reactive Substances, in Kidney (PMID 24975872)
- Colforsin inhibits the reaction [the compound results in increased lipid oxidation], in Liver (PMID 27590029)
- Colforsin inhibits the reaction [[the compound results in increased lipid oxidation] which results in increased abundance of Malondialdehyde], in Liver (PMID 27590029)
- [Diethylnitrosamine co-treated with the compound] results in increased lipid oxidation, in Liver (PMID 33840231)
- [[Diethylnitrosamine co-treated with the compound] results in increased lipid oxidation] which results in increased abundance of Malondialdehyde, in Liver (PMID 33840231)
- Dimethyl Fumarate inhibits the reaction [the compound results in increased lipid oxidation], in Liver (PMID 30703375)
- Dimethyl Fumarate inhibits the reaction [[the compound results in increased lipid oxidation] which results in increased abundance of Malondialdehyde], in Liver (PMID 30703375)
- Ellagic Acid inhibits the reaction [[the compound affects lipid oxidation] which results in increased abundance of Malondialdehyde], in Testis (PMID 35236242)
- Ibuprofen inhibits the reaction [the compound results in increased lipid oxidation], in Liver (PMID 21360558)
- Ibuprofen inhibits the reaction [[the compound results in increased lipid oxidation] which results in increased abundance of Malondialdehyde], in Liver (PMID 21360558)
- isoliquiritigenin inhibits the reaction [the compound results in increased lipid oxidation], in Liver (PMID 25450236)
- Limonene inhibits the reaction [the compound results in increased lipid oxidation], in Liver (PMID 29251412)
- Limonene inhibits the reaction [[the compound results in increased lipid oxidation] which results in increased abundance of Malondialdehyde], in Liver (PMID 29251412)
- Lipids promotes the reaction [sesamol inhibits the reaction [the compound results in increased lipid oxidation]], in Liver (PMID 25410024)
- Lipids promotes the reaction [sesamol inhibits the reaction [[the compound results in increased lipid oxidation] which results in increased abundance of Malondialdehyde]], in Liver (PMID 25410024)
- Oils, Volatile inhibits the reaction [the compound results in increased lipid oxidation], in Liver (PMID 30578595)
- Oils, Volatile inhibits the reaction [[the compound results in increased lipid oxidation] which results in increased abundance of Malondialdehyde], in Liver (PMID 30578595)
- Plant Extracts inhibits the reaction [the compound results in increased lipid oxidation], in Liver (PMID 29129047)
- Plant Extracts inhibits the reaction [[the compound results in increased lipid oxidation] which results in increased abundance of Malondialdehyde], in Liver (PMID 29129047)
- puerarin inhibits the reaction [the compound results in increased lipid oxidation], in Kidney (PMID 24975872)
- puerarin inhibits the reaction [[the compound results in increased lipid oxidation] which results in increased abundance of Thiobarbituric Acid Reactive Substances], in Kidney (PMID 24975872)
- sesamol inhibits the reaction [the compound results in increased lipid oxidation], in Liver (PMID 25410024)
- sesamol inhibits the reaction [[the compound results in increased lipid oxidation] which results in increased abundance of Malondialdehyde], in Liver (PMID 25410024)
- Silymarin inhibits the reaction [the compound results in increased lipid oxidation], in Liver (PMID 25410024, 29129047)
- Silymarin inhibits the reaction [[the compound results in increased lipid oxidation] which results in increased abundance of Malondialdehyde], in Liver (PMID 25410024, 29129047)
- taxifolin inhibits the reaction [[[Diethylnitrosamine co-treated with the compound] results in increased lipid oxidation] which results in increased abundance of Malondialdehyde], in Liver (PMID 33840231)
- taxifolin promotes the reaction [alogliptin inhibits the reaction [[[Diethylnitrosamine co-treated with the compound] results in increased lipid oxidation] which results in increased abundance of Malondialdehyde]], in Liver (PMID 33840231)
- theanine inhibits the reaction [[the compound results in increased lipid oxidation] which results in increased abundance of Malondialdehyde], in Liver (PMID 25852135)
- the compound results in increased liver regeneration, in Liver (PMID 9657110)
- [the compound results in increased liver regeneration] which affects the activity of IREB2 protein, in Liver (PMID 9657110)
- [[the compound results in increased liver regeneration] which affects the activity of IREB2 protein] which results in decreased negative regulation of translation, in Liver (PMID 9657110)
- [[[the compound results in increased liver regeneration] which affects the activity of IREB2 protein] which results in decreased negative regulation of translation] which results in increased expression of FTH1 protein, in Liver (PMID 9657110)
- [[[the compound results in increased liver regeneration] which affects the activity of IREB2 protein] which results in decreased negative regulation of translation] which results in increased expression of FTL1 protein, in Liver (PMID 9657110)
- [[the compound results in increased liver regeneration] which affects the activity of IREB2 protein] which results in increased positive regulation of DNA binding, in Liver (PMID 9657110)
- [the compound results in increased liver regeneration] which results in increased expression of FTH1 mRNA, in Liver (PMID 9657110)
- [the compound results in increased liver regeneration] which results in increased expression of FTH1 protein, in Liver (PMID 9657110)
- [the compound results in increased liver regeneration] which results in increased expression of FTL1 mRNA, in Liver (PMID 9657110)
- [the compound results in increased liver regeneration] which results in increased expression of FTL1 protein, in Liver (PMID 9657110)
- [the compound results in increased liver regeneration] which results in increased positive regulation of polysome binding, in Liver (PMID 9657110)
- [[the compound results in increased liver regeneration] which results in increased positive regulation of polysome binding] which results in increased expression of FTH1 protein, in Liver (PMID 9657110)
- [[the compound results in increased liver regeneration] which results in increased positive regulation of polysome binding] which results in increased expression of FTL1 protein, in Liver (PMID 9657110)
- allyl sulfide inhibits the reaction [the compound results in increased membrane lipid catabolic process], in Liver (PMID 15900909)
- alpha-Tocopherol inhibits the reaction [the compound results in increased membrane lipid catabolic process], in Microsomes, Liver (PMID 3509882)
- the compound results in increased membrane lipid catabolic process, in Hepatocytes, Cells, Cultured (PMID 2840217, 3508441)
- the compound results in increased membrane lipid catabolic process, in Microsomes, Liver (PMID 2116696, 3509882)
- the compound results in increased membrane lipid catabolic process, in Liver (PMID 11315500, 12923366, 15900909)
- the compound results in increased membrane lipid catabolic process, in Plasma (PMID 11315500)
- the compound results in increased membrane lipid catabolic process, in Urine (PMID 11315500)
- the compound results in increased membrane lipid catabolic process, in Liver, Microsomes (PMID 6318726)
- the compound results in increased membrane lipid catabolic process, in Kidney (PMID 8609590)
- [the compound results in increased membrane lipid catabolic process] which results in increased abundance of Malondialdehyde, in Liver (PMID 27758841)
- Disulfiram inhibits the reaction [the compound results in increased membrane lipid catabolic process], in Hepatocytes, Cells, Cultured (PMID 2840217)
- Ditiocarb inhibits the reaction [the compound results in increased membrane lipid catabolic process], in Hepatocytes, Cells, Cultured (PMID 2840217)
- Glutathione inhibits the reaction [the compound results in increased membrane lipid catabolic process], in Liver, Microsomes (PMID 6318726)
- leucopelargonin inhibits the reaction [the compound results in increased membrane lipid catabolic process], in Liver (PMID 15900909)
- Melatonin inhibits the reaction [the compound results in increased membrane lipid catabolic process], in Liver (PMID 8609590)
- Melatonin inhibits the reaction [the compound results in increased membrane lipid catabolic process], in Kidney (PMID 8609590)
- NG-Nitroarginine Methyl Ester promotes the reaction [[the compound results in increased membrane lipid catabolic process] which results in increased abundance of Malondialdehyde], in Liver (PMID 27758841)
- Nitroglycerin inhibits the reaction [[the compound results in increased membrane lipid catabolic process] which results in increased abundance of Malondialdehyde], in Liver (PMID 27758841)
- Piperonyl Butoxide inhibits the reaction [the compound results in increased membrane lipid catabolic process], in Hepatocytes, Cells, Cultured (PMID 3508441)
- S-Adenosylmethionine inhibits the reaction [the compound results in increased membrane lipid catabolic process], in Liver (PMID 8878782)
- Spermine inhibits the reaction [the compound results in increased membrane lipid catabolic process], in Liver (PMID 3251335)
- Thalidomide inhibits the reaction [the compound results in increased membrane lipid catabolic process], in Liver (PMID 12923366)

Compound: Carbon Tetrachloride (MeSH D002251)
